Organism: Rattus norvegicus
Source: CORUM 5.0

Subunits:
- Bcl2l1
- Clta
- Dnm1l
- Mff

Complex: Bcl2l1-Dnm1l-Mff-Clta complex